demycosaminyl-nystatin (cpd31931) in ModelSEED biochemistry

formula C41H63O14, charge -1, mass 779.94; SMILES C[C@@H]1[C@H](O)[C@@H](C)/C=C/C=C/CCC=C/C=C/C=CC=C[C@H](O)C[C@@H]2O[C@](O)(C[C@@H](O)[C@H](O)CC[C@@H](O)C[C@@H](O)C[C@@H](O)CC(=O)O[C@H]1C)C[C@H](O)[C@H]2C(=O)[O-]; InChIKey FEELLIANAFEQOD-OSWIZVGZSA-M

MetaCyc CPD-17498

Formed in:
- 3 NADPH + 3 O2 + 2 H+ + decarboxy-demycosaminyl-nystatin => 4 H2O + 3 NADP + demycosaminyl-nystatin (rxn46889)
Consumed in:
- demycosaminyl-nystatin + GDP-mycosamine <=> GDP + H+ + Nystatin A1 (rxn44701)